Traf1: innate immunity interactions
Curated in InnateDB. Organism: Mus musculus.

- Traf1, Traf2 and Traf3 physically associate with Cd40 (physical association). anti bait coimmunoprecipitation, B cell, B-lymphoma cell line, PMID 20614026